Ozone (part 19 of 32)
Mus musculus, Comparative Toxicogenomics Database, MeSH D010126

- [Air Pollutants results in increased abundance of Ozone] which results in decreased expression of MS4A6C mRNA (PMID 34911549)
- [Air Pollutants results in increased abundance of [Ozone co-treated with Soot]] which results in increased expression of MS4A6D mRNA (PMID 34911549)
- [Air Pollutants results in increased abundance of Ozone] which results in increased expression of MS4A6D mRNA (PMID 34911549)
- [NOTCH3 gene mutant form affects the susceptibility to Ozone] which affects the expression of MS4A6D mRNA (PMID 25658374)
- [Air Pollutants results in increased abundance of [Ozone co-treated with Soot]] which results in increased expression of MS4A7 mRNA (PMID 34911549)
- [Air Pollutants results in increased abundance of [Ozone co-treated with Soot]] which results in increased expression of MS4A8A mRNA (PMID 34911549)
- [Air Pollutants results in increased abundance of Ozone] which results in increased expression of MS4A8A mRNA (PMID 34911549)
- [Air Pollutants results in increased abundance of [Ozone co-treated with Soot]] which results in decreased expression of MSANTD2 mRNA (PMID 34911549)
- [Air Pollutants results in increased abundance of [Ozone co-treated with Soot]] which results in decreased expression of MSANTD3 mRNA (PMID 34911549)
- [Air Pollutants results in increased abundance of [Ozone co-treated with Soot]] which results in increased expression of MSR1 mRNA (PMID 34911549)
- [Air Pollutants results in increased abundance of [Ozone co-treated with Soot]] which results in increased expression of MSRB1 mRNA (PMID 34911549)
- [Air Pollutants results in increased abundance of [Ozone co-treated with Soot]] which results in decreased expression of MST1R mRNA (PMID 34911549)
- [Air Pollutants results in increased abundance of [Ozone co-treated with Soot]] which results in decreased expression of MSX1 mRNA (PMID 34911549)
- [Acetaminophen co-treated with Ozone] results in increased expression of MT1 mRNA (PMID 20123758)
- [Air Pollutants results in increased abundance of [Ozone co-treated with Soot]] which results in increased expression of MT1 mRNA (PMID 34911549)
- [Air Pollutants results in increased abundance of Ozone] which results in increased expression of MT1 mRNA (PMID 22066571, 34911549)
- MT1 protein affects the reaction [Ozone affects the expression of NOS2 protein] (PMID 18929643)
- MT1 protein affects the susceptibility to Ozone (PMID 18929643)
- Ozone promotes the reaction [Acetaminophen results in increased expression of MT1 mRNA] (PMID 20123758)
- pyrazolanthrone inhibits the reaction [Ozone results in increased expression of MT1 mRNA] (PMID 17460151)
- SCGB1A1 protein affects the reaction [Ozone results in increased expression of MT1 mRNA] (PMID 9700096)
- [Air Pollutants results in increased abundance of [Ozone co-treated with Soot]] which results in increased expression of MT2 mRNA (PMID 34911549)
- [Air Pollutants results in increased abundance of Ozone] which results in increased expression of MT2 mRNA (PMID 22066571, 27106289)
- MT2 protein affects the reaction [Ozone affects the expression of NOS2 protein] (PMID 18929643)
- MT2 protein affects the susceptibility to Ozone (PMID 18929643)
- [NOTCH3 gene mutant form affects the susceptibility to Ozone] which results in increased expression of MT2 mRNA (PMID 25658374)
- [NOTCH4 gene mutant form affects the susceptibility to Ozone] which results in decreased expression of MT2 mRNA (PMID 25658374)
- [Air Pollutants results in increased abundance of [Ozone co-treated with Soot]] which results in increased expression of MTCH2 mRNA (PMID 34911549)
- [Air Pollutants results in increased abundance of [Ozone co-treated with Soot]] which results in decreased expression of MTCL1 mRNA (PMID 34911549)
- [Air Pollutants results in increased abundance of [Ozone co-treated with Soot]] which results in decreased expression of MTCL2 mRNA (PMID 34911549)
- [Air Pollutants results in increased abundance of [Ozone co-treated with Soot]] which results in decreased expression of MTCP1 mRNA (PMID 34911549)
- [Air Pollutants results in increased abundance of Ozone] which results in decreased expression of MTCP1 mRNA (PMID 27106289)
- [Air Pollutants results in increased abundance of [Ozone co-treated with Soot]] which results in increased expression of MTFR2 mRNA (PMID 34911549)
- [Air Pollutants results in increased abundance of Ozone] which results in increased expression of MTFR2 mRNA (PMID 34911549)
- [Air Pollutants results in increased abundance of [Ozone co-treated with Soot]] which results in increased expression of MTHFD1L mRNA (PMID 34911549)
- [Air Pollutants results in increased abundance of Ozone] which results in increased expression of MTHFD1L mRNA (PMID 34911549)
- [Air Pollutants results in increased abundance of [Ozone co-treated with Soot]] which results in increased expression of MTHFD2 mRNA (PMID 34911549)
- [Air Pollutants results in increased abundance of Ozone] which results in increased expression of MTHFD2 mRNA (PMID 27106289, 34911549)
- [NOTCH3 gene mutant form affects the susceptibility to Ozone] which affects the expression of MTHFD2 mRNA (PMID 25658374)
- [Air Pollutants results in increased abundance of [Ozone co-treated with Soot]] which results in decreased expression of MTMR10 mRNA (PMID 34911549)
- [Air Pollutants results in increased abundance of [Ozone co-treated with Soot]] which results in increased expression of MTMR7 mRNA (PMID 34911549)
- [Air Pollutants results in increased abundance of Ozone] which results in increased expression of MTMR7 mRNA (PMID 34911549)
- [Air Pollutants results in increased abundance of [Ozone co-treated with Soot]] which results in decreased expression of MTSS2 mRNA (PMID 34911549)
- [Air Pollutants results in increased abundance of [Ozone co-treated with Soot]] which results in increased expression of MTTP mRNA (PMID 34911549)
- [Air Pollutants results in increased abundance of Ozone] which results in increased expression of MTTP mRNA (PMID 34911549)
- [Air Pollutants results in increased abundance of [Ozone co-treated with Soot]] which results in decreased expression of MTURN mRNA (PMID 34911549)
- [Air Pollutants results in increased abundance of Ozone] which results in decreased expression of MTURN mRNA (PMID 34911549)
- [Air Pollutants results in increased abundance of [Ozone co-treated with Soot]] which results in decreased expression of MTUS2 mRNA (PMID 34911549)
- [Air Pollutants results in increased abundance of [Ozone co-treated with Soot]] which results in increased expression of MUC1 mRNA (PMID 34911549)
- [Air Pollutants results in increased abundance of Ozone] which results in increased expression of MUC1 mRNA (PMID 34911549)
- [Air Pollutants results in increased abundance of Ozone] which results in decreased expression of MUC16 mRNA (PMID 27106289)
- NFE2L2 protein affects the reaction [Ozone results in increased secretion of MUC5AC protein] (PMID 23766849)
- [Ovalbumin co-treated with Ozone] results in increased expression of MUC5AC mRNA (PMID 34285515)
- Ozone promotes the reaction [Ovalbumin results in increased expression of MUC5AC protein] (PMID 34285515)
- [Soot co-treated with Ozone] results in increased expression of MUC5AC mRNA (PMID 36303316)
- [Air Pollutants results in increased abundance of [Ozone co-treated with Soot]] which results in increased expression of MUC5B mRNA (PMID 34911549)
- [Air Pollutants results in increased abundance of Ozone] which results in increased expression of MUC5B mRNA (PMID 34911549)
- [Soot co-treated with Ozone] results in increased expression of MUC5B mRNA (PMID 36303316)
- [Air Pollutants results in increased abundance of [Ozone co-treated with Soot]] which results in increased expression of MUCL3 mRNA (PMID 34911549)
- [Air Pollutants results in increased abundance of Ozone] which results in increased expression of MUCL3 mRNA (PMID 34911549)
- [Air Pollutants results in increased abundance of [Ozone co-treated with Soot]] which results in decreased expression of MUSTN1 mRNA (PMID 34911549)
- [Air Pollutants results in increased abundance of Ozone] which results in decreased expression of MUSTN1 mRNA (PMID 34911549)
- [Air Pollutants results in increased abundance of [Ozone co-treated with Soot]] which results in increased expression of MVD mRNA (PMID 34911549)
- [Air Pollutants results in increased abundance of Ozone] which results in increased expression of MVD mRNA (PMID 34911549)
- [Air Pollutants results in increased abundance of [Ozone co-treated with Soot]] which results in decreased expression of MX2 mRNA (PMID 34911549)
- [Air Pollutants results in increased abundance of [Ozone co-treated with Soot]] which results in increased expression of MXD3 mRNA (PMID 34911549)
- [Air Pollutants results in increased abundance of Ozone] which results in increased expression of MXD3 mRNA (PMID 27106289, 34911549)
- [Air Pollutants results in increased abundance of [Ozone co-treated with Soot]] which results in decreased expression of MXD4 mRNA (PMID 34911549)
- [Air Pollutants results in increased abundance of Ozone] which results in decreased expression of MXD4 mRNA (PMID 34911549)
- [Air Pollutants results in increased abundance of [Ozone co-treated with Soot]] which results in decreased expression of MXRA7 mRNA (PMID 34911549)
- [Air Pollutants results in increased abundance of [Ozone co-treated with Soot]] which results in decreased expression of MXRA8 mRNA (PMID 34911549)
- [Air Pollutants results in increased abundance of [Ozone co-treated with Soot]] which results in increased expression of MYB mRNA (PMID 34911549)
- [Air Pollutants results in increased abundance of Ozone] which results in increased expression of MYB mRNA (PMID 34911549)
- [Air Pollutants results in increased abundance of [Ozone co-treated with Soot]] which results in increased expression of MYBBP1A mRNA (PMID 34911549)
- [Air Pollutants results in increased abundance of [Ozone co-treated with Soot]] which results in increased expression of MYBL1 mRNA (PMID 34911549)
- [Air Pollutants results in increased abundance of [Ozone co-treated with Soot]] which results in increased expression of MYBL2 mRNA (PMID 34911549)
- [Air Pollutants results in increased abundance of Ozone] which results in increased expression of MYBL2 mRNA (PMID 34911549)
- [Air Pollutants results in increased abundance of [Ozone co-treated with Soot]] which affects the expression of MYBPC2 mRNA (PMID 34911549)
- [Air Pollutants results in increased abundance of Ozone] which results in decreased expression of MYBPC3 mRNA (PMID 34911549)
- [Air Pollutants results in increased abundance of Ozone] which results in decreased expression of MYBPHL mRNA (PMID 34911549)
- [Air Pollutants results in increased abundance of [Ozone co-treated with Soot]] which results in increased expression of MYC mRNA (PMID 34911549)
- [Air Pollutants results in increased abundance of Ozone] which results in increased expression of MYC mRNA (PMID 34911549)
- [Air Pollutants results in increased abundance of [Ozone co-treated with Soot]] which results in increased expression of MYCBP mRNA (PMID 34911549)
- [Air Pollutants results in increased abundance of [Ozone co-treated with Soot]] which results in increased expression of MYCL mRNA (PMID 34911549)
- [Air Pollutants results in increased abundance of Ozone] which results in increased expression of MYCL mRNA (PMID 34911549)
- [Air Pollutants results in increased abundance of [Ozone co-treated with Soot]] which results in increased expression of MYCN mRNA (PMID 34911549)
- [Air Pollutants results in increased abundance of Ozone] which results in increased expression of MYCN mRNA (PMID 27106289, 34911549)
- [Air Pollutants results in increased abundance of [Ozone co-treated with Soot]] which results in decreased expression of MYCT1 mRNA (PMID 34911549)
- MYD88 gene mutant form results in decreased susceptibility to Ozone (PMID 17626835)
- [Air Pollutants results in increased abundance of [Ozone co-treated with Soot]] which results in decreased expression of MYH10 mRNA (PMID 34911549)
- [Air Pollutants results in increased abundance of Ozone] which results in decreased expression of MYH10 mRNA (PMID 34911549)
- [Air Pollutants results in increased abundance of Ozone] which results in decreased expression of MYH11 mRNA (PMID 34911549)
- [Air Pollutants results in increased abundance of [Ozone co-treated with Soot]] which results in decreased expression of MYH13 mRNA (PMID 34911549)
- pyrazolanthrone inhibits the reaction [Ozone results in increased expression of MYH2 mRNA] (PMID 17460151)
- [Air Pollutants results in increased abundance of Ozone] which results in decreased expression of MYH6 mRNA (PMID 34911549)
- [Air Pollutants results in increased abundance of [Ozone co-treated with Soot]] which results in decreased expression of MYH7 mRNA (PMID 34911549)
- [Air Pollutants results in increased abundance of [Ozone co-treated with Soot]] which results in decreased expression of MYL1 mRNA (PMID 34911549)
- [Air Pollutants results in increased abundance of Ozone] which results in decreased expression of MYL12A mRNA (PMID 34911549)
- [Air Pollutants results in increased abundance of Ozone] which results in decreased expression of MYL3 mRNA (PMID 34911549)
- [Air Pollutants results in increased abundance of Ozone] which results in decreased expression of MYL4 mRNA (PMID 34911549)
- [Air Pollutants results in increased abundance of [Ozone co-treated with Soot]] which results in increased expression of MYL6B mRNA (PMID 34911549)
- [Air Pollutants results in increased abundance of Ozone] which results in decreased expression of MYL7 mRNA (PMID 34911549)
- [Air Pollutants results in increased abundance of Ozone] which results in decreased expression of MYL9 mRNA (PMID 34911549)
- [Air Pollutants results in increased abundance of [Ozone co-treated with Soot]] which results in decreased expression of MYLIP mRNA (PMID 34911549)
- [Air Pollutants results in increased abundance of [Ozone co-treated with Soot]] which results in decreased expression of MYLK mRNA (PMID 34911549)
- [Air Pollutants results in increased abundance of Ozone] which results in decreased expression of MYLK3 mRNA (PMID 34911549)
- [Air Pollutants results in increased abundance of [Ozone co-treated with Soot]] which results in increased expression of MYO15A mRNA (PMID 34911549)
- [Air Pollutants results in increased abundance of Ozone] which results in increased expression of MYO15A mRNA (PMID 34911549)
- [Air Pollutants results in increased abundance of Ozone] which results in increased expression of MYO19 mRNA (PMID 34911549)
- [Air Pollutants results in increased abundance of [Ozone co-treated with Soot]] which results in decreased expression of MYO1F mRNA (PMID 34911549)
- [Air Pollutants results in increased abundance of Ozone] which results in increased expression of MYO1F mRNA (PMID 34911549)
- [Air Pollutants results in increased abundance of Ozone] which results in decreased expression of MYO6 mRNA (PMID 34911549)
- [Air Pollutants results in increased abundance of Ozone] which results in increased expression of MYOCD mRNA (PMID 34911549)
- [Air Pollutants results in increased abundance of [Ozone co-treated with Soot]] which results in increased expression of MYOF mRNA (PMID 34911549)
- [Air Pollutants results in increased abundance of Ozone] which results in increased expression of MYOF mRNA (PMID 34911549)
- [Air Pollutants results in increased abundance of Ozone] which results in decreased expression of MYOZ2 mRNA (PMID 34911549)
- [Air Pollutants results in increased abundance of [Ozone co-treated with Soot]] which affects the expression of MYRIP mRNA (PMID 34911549)
- [Air Pollutants results in increased abundance of Ozone] which affects the expression of MYRIP mRNA (PMID 34911549)
- [Air Pollutants results in increased abundance of Ozone] which results in decreased expression of MYT1 mRNA (PMID 27106289)
- [Air Pollutants results in increased abundance of [Ozone co-treated with Soot]] which results in decreased expression of MYZAP mRNA (PMID 34911549)
- [Air Pollutants results in increased abundance of Ozone] which results in decreased expression of MYZAP mRNA (PMID 34911549)
- [Air Pollutants results in increased abundance of [Ozone co-treated with Soot]] which results in decreased expression of N4BP2L1 mRNA (PMID 34911549)
- [Air Pollutants results in increased abundance of Ozone] which results in decreased expression of N4BP2L1 mRNA (PMID 34911549)
- [Air Pollutants results in increased abundance of [Ozone co-treated with Soot]] which results in decreased expression of N4BP3 mRNA (PMID 34911549)
- [Air Pollutants results in increased abundance of [Ozone co-treated with Soot]] which results in increased expression of NAA38 mRNA (PMID 34911549)
- [Air Pollutants results in increased abundance of [Ozone co-treated with Soot]] which results in decreased expression of NAA80 mRNA (PMID 34911549)
- [Air Pollutants results in increased abundance of Ozone] which results in decreased expression of NAA80 mRNA (PMID 34911549)
- [Air Pollutants results in increased abundance of [Ozone co-treated with Soot]] which results in decreased expression of NAALAD2 mRNA (PMID 34911549)
- [Air Pollutants results in increased abundance of Ozone] which results in increased expression of NABP1 mRNA (PMID 34911549)
- [Air Pollutants results in increased abundance of Ozone] which results in increased expression of NACC1 mRNA (PMID 27106289)
- [Air Pollutants results in increased abundance of [Ozone co-treated with Soot]] which results in increased expression of NAGLU mRNA (PMID 34911549)
- [Air Pollutants results in increased abundance of Ozone] which results in increased expression of NAGLU mRNA (PMID 34911549)
- [Air Pollutants results in increased abundance of [Ozone co-treated with Soot]] which results in increased expression of NAGS mRNA (PMID 34911549)
- [Air Pollutants results in increased abundance of Ozone] which results in increased expression of NAGS mRNA (PMID 34911549)
- [Air Pollutants results in increased abundance of Ozone] which results in increased expression of NAIP2 mRNA (PMID 34911549)
- [Air Pollutants results in increased abundance of [Ozone co-treated with Soot]] which results in decreased expression of NALF2 mRNA (PMID 34911549)
- [Air Pollutants results in increased abundance of Ozone] which results in decreased expression of NALF2 mRNA (PMID 34911549)
- [Air Pollutants results in increased abundance of [Ozone co-treated with Soot]] which results in increased expression of NANP mRNA (PMID 34911549)
- [Air Pollutants results in increased abundance of Ozone] which results in increased expression of NANP mRNA (PMID 34911549)
- [Air Pollutants results in increased abundance of [Ozone co-treated with Soot]] which results in increased expression of NAP1L4 mRNA (PMID 34911549)
- [Air Pollutants results in increased abundance of Ozone] which results in decreased expression of NAP1L5 mRNA (PMID 27106289)
- [Air Pollutants results in increased abundance of [Ozone co-treated with Soot]] which results in increased expression of NAPEPLD mRNA (PMID 34911549)
- [Air Pollutants results in increased abundance of Ozone] which results in increased expression of NAPEPLD mRNA (PMID 34911549)
- [Air Pollutants results in increased abundance of [Ozone co-treated with Soot]] which results in increased expression of NASP mRNA (PMID 34911549)
- [Air Pollutants results in increased abundance of Ozone] which results in increased expression of NASP mRNA (PMID 34911549)
- [Air Pollutants results in increased abundance of [Ozone co-treated with Soot]] which results in decreased expression of NAT8L mRNA (PMID 34911549)
- [Air Pollutants results in increased abundance of Ozone] which results in decreased expression of NAT8L mRNA (PMID 34911549)
- [Air Pollutants results in increased abundance of Ozone] which results in decreased expression of NBEA mRNA (PMID 27106289)
- [Air Pollutants results in increased abundance of [Ozone co-treated with Soot]] which results in decreased expression of NCALD mRNA (PMID 34911549)
- [Air Pollutants results in increased abundance of [Ozone co-treated with Soot]] which results in increased expression of NCAN mRNA (PMID 34911549)
- [Air Pollutants results in increased abundance of Ozone] which results in increased expression of NCAN mRNA (PMID 34911549)
- [Air Pollutants results in increased abundance of [Ozone co-treated with Soot]] which results in increased expression of NCAPD2 mRNA (PMID 34911549)
- [Air Pollutants results in increased abundance of Ozone] which results in increased expression of NCAPD2 mRNA (PMID 27106289, 34911549)
- [Air Pollutants results in increased abundance of [Ozone co-treated with Soot]] which results in decreased expression of NCAPD3 mRNA (PMID 34911549)
- [Air Pollutants results in increased abundance of [Ozone co-treated with Soot]] which results in increased expression of NCAPG mRNA (PMID 34911549)
- [Air Pollutants results in increased abundance of Ozone] which results in increased expression of NCAPG mRNA (PMID 27106289, 34911549)
- [NOTCH3 gene mutant form affects the susceptibility to Ozone] which results in increased expression of NCAPG mRNA (PMID 25658374)
- [Air Pollutants results in increased abundance of [Ozone co-treated with Soot]] which results in increased expression of NCAPG2 mRNA (PMID 34911549)
- [Air Pollutants results in increased abundance of Ozone] which results in increased expression of NCAPG2 mRNA (PMID 27106289, 34911549)
- [NOTCH3 gene mutant form affects the susceptibility to Ozone] which results in increased expression of NCAPG2 mRNA (PMID 25658374)
- TTPA protein affects the reaction [Ozone results in increased expression of NCAPG2 mRNA] (PMID 19555225)
- [Air Pollutants results in increased abundance of [Ozone co-treated with Soot]] which results in increased expression of NCAPH mRNA (PMID 34911549)
- [Air Pollutants results in increased abundance of Ozone] which results in increased expression of NCAPH mRNA (PMID 34911549)
- [Air Pollutants results in increased abundance of [Ozone co-treated with Soot]] which results in decreased expression of NCF1 mRNA (PMID 34911549)
- [Air Pollutants results in increased abundance of Ozone] which results in increased expression of NCF1 mRNA (PMID 34911549)
- [Air Pollutants results in increased abundance of [Ozone co-treated with Soot]] which results in decreased expression of NCF2 mRNA (PMID 34911549)
- [Air Pollutants results in increased abundance of [Ozone co-treated with Soot]] which results in increased expression of NCF4 mRNA (PMID 34911549)
- [Air Pollutants results in increased abundance of Ozone] which results in increased expression of NCF4 mRNA (PMID 34911549)
- [Air Pollutants results in increased abundance of [Ozone co-treated with Soot]] which results in decreased expression of NCKAP1L mRNA (PMID 34911549)
- [Air Pollutants results in increased abundance of [Ozone co-treated with Soot]] which results in decreased expression of NCKAP5 mRNA (PMID 34911549)
- [Air Pollutants results in increased abundance of Ozone] which results in increased expression of NCKAP5L mRNA (PMID 27106289)
- [Air Pollutants results in increased abundance of [Ozone co-treated with Soot]] which results in increased expression of NCL mRNA (PMID 34911549)
- [Air Pollutants results in increased abundance of [Ozone co-treated with Soot]] which results in decreased expression of NCOA3 mRNA (PMID 34911549)
- [Air Pollutants results in increased abundance of [Ozone co-treated with Soot]] which results in decreased expression of NCR1 mRNA (PMID 34911549)
- [Air Pollutants results in increased abundance of Ozone] which results in decreased expression of NCR1 mRNA (PMID 34911549)
- [Air Pollutants results in increased abundance of Ozone] which results in increased expression of NCS1 mRNA (PMID 27106289)
- [Air Pollutants results in increased abundance of [Ozone co-treated with Soot]] which results in increased expression of NDC1 mRNA (PMID 34911549)
- [Air Pollutants results in increased abundance of Ozone] which results in increased expression of NDC1 mRNA (PMID 34911549)
- [Air Pollutants results in increased abundance of [Ozone co-treated with Soot]] which results in increased expression of NDC80 mRNA (PMID 34911549)
- [Air Pollutants results in increased abundance of Ozone] which results in increased expression of NDC80 mRNA (PMID 27106289, 34911549)
- [Air Pollutants results in increased abundance of Ozone] which results in decreased expression of NDN mRNA (PMID 34911549)
- [Air Pollutants results in increased abundance of [Ozone co-treated with Soot]] which results in increased expression of NDNF mRNA (PMID 34911549)
- [Air Pollutants results in increased abundance of Ozone] which results in increased expression of NDNF mRNA (PMID 34911549)
- [Air Pollutants results in increased abundance of [Ozone co-treated with Soot]] which results in decreased expression of NDOR1 mRNA (PMID 34911549)
- [Air Pollutants results in increased abundance of Ozone] which results in decreased expression of NDP mRNA (PMID 27106289)
- [Air Pollutants results in increased abundance of [Ozone co-treated with Soot]] which results in decreased expression of NDRG2 mRNA (PMID 34911549)
- [Air Pollutants results in increased abundance of Ozone] which results in decreased expression of NDRG2 mRNA (PMID 34911549)
- [Air Pollutants results in increased abundance of Ozone] which results in decreased expression of NDST2 mRNA (PMID 34911549)
- [Air Pollutants results in increased abundance of [Ozone co-treated with Soot]] which results in increased expression of NDUFAF3 mRNA (PMID 34911549)
- [Air Pollutants results in increased abundance of Ozone] which results in decreased expression of NDUFAF3 mRNA (PMID 34911549)
- [Air Pollutants results in increased abundance of Ozone] which results in decreased expression of NDUFAF8 mRNA (PMID 34911549)
- [Air Pollutants results in increased abundance of [Ozone co-treated with Soot]] which results in increased expression of NDUFS5 mRNA (PMID 34911549)
- [Air Pollutants results in increased abundance of Ozone] which results in decreased expression of NEBL mRNA (PMID 27106289)
- [Air Pollutants results in increased abundance of [Ozone co-treated with Soot]] which results in increased expression of NECAB2 mRNA (PMID 34911549)
- [Air Pollutants results in increased abundance of [Ozone co-treated with Soot]] which results in increased expression of NECTIN2 mRNA (PMID 34911549)
- [Air Pollutants results in increased abundance of Ozone] which results in increased expression of NEFH mRNA (PMID 27106289)
- [Air Pollutants results in increased abundance of [Ozone co-treated with Soot]] which results in decreased expression of NEGR1 mRNA (PMID 34911549)
- [Air Pollutants results in increased abundance of [Ozone co-treated with Soot]] which results in increased expression of NEIL3 mRNA (PMID 34911549)
- [Air Pollutants results in increased abundance of Ozone] which results in increased expression of NEIL3 mRNA (PMID 27106289, 34911549)
- [Air Pollutants results in increased abundance of [Ozone co-treated with Soot]] which results in increased expression of NEK11 mRNA (PMID 34911549)
- [Air Pollutants results in increased abundance of [Ozone co-treated with Soot]] which results in increased expression of NEK2 mRNA (PMID 34911549)
- [Air Pollutants results in increased abundance of Ozone] which results in increased expression of NEK2 mRNA (PMID 34911549)
- [NOTCH3 gene mutant form affects the susceptibility to Ozone] which affects the expression of NEK2 mRNA (PMID 25658374)
- [Air Pollutants results in increased abundance of [Ozone co-treated with Soot]] which results in increased expression of NEK6 mRNA (PMID 34911549)
- [Air Pollutants results in increased abundance of Ozone] which results in increased expression of NEK6 mRNA (PMID 34911549)
- [Air Pollutants results in increased abundance of [Ozone co-treated with Soot]] which results in decreased expression of NEO1 mRNA (PMID 34911549)
- [Air Pollutants results in increased abundance of Ozone] which results in decreased expression of NEO1 mRNA (PMID 34911549)
- [Air Pollutants results in increased abundance of [Ozone co-treated with Soot]] which results in increased expression of NEU2 mRNA (PMID 34911549)
- [Air Pollutants results in increased abundance of Ozone] which results in increased expression of NEU2 mRNA (PMID 34911549)
- [Air Pollutants results in increased abundance of [Ozone co-treated with Soot]] which results in increased expression of NEURL1A mRNA (PMID 34911549)
- [Air Pollutants results in increased abundance of [Ozone co-treated with Soot]] which results in decreased expression of NEURL3 mRNA (PMID 34911549)
- [Air Pollutants results in increased abundance of Ozone] which results in decreased expression of NEURL3 mRNA (PMID 34911549)
- [Air Pollutants results in increased abundance of Ozone] which results in decreased expression of NEUROG2 mRNA (PMID 27106289)
- [Air Pollutants results in increased abundance of [Ozone co-treated with Soot]] which results in decreased expression of NFAT5 mRNA (PMID 34911549)
- [Air Pollutants results in increased abundance of Ozone] which results in increased expression of NFE2L2 protein (PMID 23019345)
- Melatonin inhibits the reaction [Ozone promotes the reaction [Ovalbumin results in decreased expression of NFE2L2 mRNA]] (PMID 34146326)
- NFE2L2 protein affects the reaction [Ozone affects the expression of NQO1 mRNA] (PMID 23766849)
- NFE2L2 protein affects the susceptibility to Ozone (PMID 23766849)
- Ozone promotes the reaction [Ovalbumin results in decreased expression of NFE2L2 mRNA] (PMID 34146326)
- Ozone results in increased expression of and results in increased activity of NFE2L2 protein (PMID 24040961)
- [SFTPD protein results in decreased susceptibility to Ozone] which affects the expression of NFE2L2 protein (PMID 36376488)
